BUB1 (BUB1 mitotic checkpoint serine/threonine kinase)
Homo sapiens, PhosphoSitePlus regulatory sites

Protein type: Cell cycle regulation; EC 2.7.11.1; KINASE; Kinase, protein; Protein kinase, Other; Protein kinase, Ser/Thr (non-receptor)
UniProt: O43683

Modified sites with a known effect (4):
- S314 phosphorylation: SHEDLPAsQERSEVN | function: enzymatic activity, induced | process: cell cycle regulation; DNA repair, induced | note: required for the spindle checkpoint activation | PMID 22071147; 22099307
- T589 phosphorylation: WGIRCNKtLAPSPKS | function: intracellular localization | note: T589 autophosphorylation limits H2A-pT120 and SGO1 to centromeres | PMID 26399325
- T609 phosphorylation: SAAQLAStPFHKLPV | function: molecular association, regulation; intracellular localization; phosphorylation | process: cell cycle regulation; signaling pathway regulation | protein binding: PLK1 (induced) | note: induces KNL1-MELT signaling; induces PLK1 recruitment | PMID 16760428; 33125045; 34551298
- S969 phosphorylation: FTAKCETsGFQCVEM | domain Pkinase | function: enzymatic activity, induced | PMID 26658523
